Pathway figure: Baculovirus infection impact on host cell metabolism
Paper: Toward system-level understanding of baculovirus–host cell interactions: from molecular fundamental studies to large-scale proteomics approaches. Francisca Monteiro, et al. Front Microbiol. 2012;3:391. PMC3494084, F4
Text mining of the figure suggests these Homo sapiens genes: CS, CIT, MAL
Text mining of the figure suggests these Mus musculus genes: pr, Cs, Cit, Mal

Caption: Baculovirus infection impact on host cell metabolism. Baculovirus infection causes an intensification of glycolytic and tricarboxylic acid cycle (TCA) fluxes, which indirectly follows the activation of the PI3K–Akt signaling pathway.
